Organism: Homo sapiens
Category: Metabolite Pathway / Drug Action

## Description
Cyclophosphamide is an alkylating agent used in the treatment of certain cancers. Following absorption, cyclophosphamide is converted into 4-hydroxyphosphamide by a variety of cytochrome P450 isozymes in the liver. 4-Hydroxyphosphamide is more soluble than cyclophosphamide and is the primary form of the drug that is transported in blood. 4-Hydroxyphosphamide crosses the plasma membrane of the cancer cell and spontaneuosly forms aldophosphamide. This is a reversible reaction. Aldophosphamide can decompose into acrolein and phosphoramide mustard. Phosphoramide mustard is the active alkylating agent and forms alkyl adducts with DNA through a phosphoramide aziridinium intermediate. Alkylation of DNA causes DNA damage and eventually cell death.

## Reactions and transport
1. Water + Oxygen + Cyclophosphamide => Hydrogen peroxide + Chloroacetaldehyde + 3-Dechloroethylifosfamide; enzyme: Cytochrome P450 3A4 (CYP3A4); in Endoplasmic Reticulum Membrane
2. Oxygen + NADPH + Cyclophosphamide + Hydrogen Ion => Water + 4-Hydroxycyclophosphamide + NADP; enzyme: Cytochrome P450 2C9 (CYP2C9), Cytochrome P450 2C19 (CYP2C19), Cytochrome P450 2B6 (CYP2B6), Cytochrome P450 2C8 (CYP2C8), Cytochrome P450 3A4 (CYP3A4), Cytochrome P450 2A6 (CYP2A6); in Endoplasmic Reticulum Membrane
3. NAD + 4-Hydroxycyclophosphamide => NADH + 4-Ketocyclophosphamide; enzyme: Cytochrome P450 3A4 (CYP3A4); in Endoplasmic Reticulum Membrane
4. 4-Hydroxycyclophosphamide <=> Aldophosphamide; in Cytoplasm
5. Transport: Aldophosphamide => Aldophosphamide; in Cytoplasm
6. Aldophosphamide + Glutathione => Water + 4-Glutathionyl cyclophosphamide; enzyme: Glutathione S-transferase Mu 1 (GSTM1); EC 2.5.1.18; in Cytoplasm
7. Aldophosphamide + Water + NAD => Hydrogen Ion + NADH + Carboxyphosphamide; enzyme: Retinal dehydrogenase 1 (ALDH1A1), Aldehyde dehydrogenase, dimeric NADP-preferring (ALDH3A1); EC 1.2.1.36; in Cytoplasm
8. Carboxyphosphamide => Nornitrogen mustard
9. Aldophosphamide => Phosphoramide mustard; in Cytoplasm
10. Phosphoramide mustard => Phosphoramide Aziridinium + Chloride ion; in Cytoplasm
11. Aldophosphamide => Acrolein; in Cytoplasm
12. Acrolein + Water + NAD => Hydrogen Ion + Acrylic acid + NADH; enzyme: Retinal dehydrogenase 1 (ALDH1A1), Aldehyde dehydrogenase, dimeric NADP-preferring (ALDH3A1); EC 1.2.1.5; in Cytoplasm

## Proteins
Cytochrome P450 3A4 (CYP3A4, P08684); Cytochrome P450 2B6 (CYP2B6, P20813); Cytochrome P450 2A6 (CYP2A6, P11509); Cytochrome P450 2C8 (CYP2C8, P10632); Aldehyde dehydrogenase, dimeric NADP-preferring (ALDH3A1, P30838); Cytochrome P450 2C9 (CYP2C9, P11712); Cytochrome P450 2C19 (CYP2C19, P33261); Glutathione S-transferase Mu 1 (GSTM1, P09488); Retinal dehydrogenase 1 (ALDH1A1, P00352)

## Metabolites
3-Dechloroethylifosfamide; 4-Glutathionyl cyclophosphamide; 4-Hydroxycyclophosphamide; 4-Ketocyclophosphamide; Acrolein; Acrylic acid; Aldophosphamide; Carboxyphosphamide; Chloride ion; Chloroacetaldehyde; Cyclophosphamide; Glutathione; Hydrogen Ion; Hydrogen peroxide; NAD; NADH; NADP; NADPH; Nornitrogen mustard; Oxygen; Phosphoramide Aziridinium; Phosphoramide mustard; Water

## References
PMID 9322882, PMID 18690502, PMID 2827463, PMID 3697070, PMID 14702039, PMID 11470993, PMID 15190123, PMID 2573390, PMID 11950794, PMID 9732415, PMID 10022751, PMID 11181494, PMID 3460094, PMID 3267210, PMID 11668219, PMID 3500169

Pathway: Cyclophosphamide Action Pathway (SMP0000447, PW000248)